Curated chemical-gene interactions, Comparative Toxicogenomics Database
Organism: Rodentia

Interactions in context:
- the compound binds to and results in increased activity of NR1I2 protein (PMID 16054614)

Compound: Cyproterone Acetate (MeSH D017373)
